RHEA:11012: tryptophanamidase

Enzyme classification: EC 3.5.1.57, tryptophanamidase
Equation: L-tryptophanamide + H2O = L-tryptophan + NH4(+)
Left side:
- L-tryptophanamide [L-tryptophanamide(1+)]: CHEBI:57803; formula C11H14N3O, charge 1; SMILES NC(=O)[C@@H]([NH3+])Cc1c[nH]c2ccccc12
- H2O [water]: CHEBI:15377; formula H2O, charge 0; SMILES O
Right side:
- L-tryptophan [L-tryptophan zwitterion]: CHEBI:57912; formula C11H12N2O2, charge 0; SMILES [NH3+][C@@H](Cc1c[nH]c2ccccc12)C(=O)[O-]
- NH4(+) [ammonium]: CHEBI:28938; formula H4N, charge 1; SMILES [NH4+]
Reaction SMILES (left to right): NC(=O)[C@@H]([NH3+])CC1=CNC2=C1C=CC=C2.[H]O[H]>>[NH3+][C@@H](CC1=CNC2=C1C=CC=C2)C(=O)[O-].[H][N+]([H])([H])[H]
Status: approved, chemically balanced.
Gene Ontology function: GO:0050365 tryptophanamidase activity
Cross-references: MetaCyc TRYPTOPHANAMIDASE-RXN; KEGG R00682
Comment: Published in: Iwayama, A., Kimura, T., Adachi, O. and Ameyama, M. Crystallization and characterization of a novel aminopeptidase from Trichosporon cutaneum. Agric. Biol. Chem. 47 (1983) 2483–2493.
Specific form of: a monocarboxylic acid amide + H2O = a monocarboxylate + NH4(+) (RHEA:12020)
